REL (Homo sapiens): relations recorded in Comparative Toxicogenomics Database
Pathway Commons computed the links between genes from records about chemicals. Many just mean that two genes share a chemical or a treatment in the cited papers.

REL controls expression of F3 [PMID 23114885]; ICAM1 [PMID 23114885].
REL has its state changed by NPPB [PMID 16333235, 20339970, 23114885]; SLCO1B1 [PMID 9081680, 16046661, 23564645, 32259555]; SLCO1B3 [PMID 9081680, 16046661]; SLCO2B1 [PMID 9081680, 16046661]; VDR [PMID 23114885, 27450565].
REL is affected by (-)-demecolcine [PMID 23649840]; (R)-noradrenaline [PMID 23114885]; 17beta-estradiol [PMID 31614463]; 2,2',5,5'-tetrachlorobiphenyl [PMID 21703328]; 2,3,7,8-tetrachlorodibenzodioxine [PMID 12377990, 21570461, 22298810, 22574217, 24058054]; 4-hydroxynon-2-enal [PMID 12419474]; Arsenic [PMID 27838757]; Arsenic Trioxide [PMID 18349030, 33634982]; DDE [PMID 27589886]; L-ascorbic acid [PMID 23114885]; LY294002 [PMID 21173233]; N(alpha)-methyl-L-tryptophan [PMID 31054353]; N-acetyl-L-cysteine [PMID 23114885]; Resveratrol [PMID 23452621]; S-(1,2-dichlorovinyl)-L-cysteine [PMID 35811015]; Vincristine [PMID 23649840]; Vitamin E [PMID 23114885]; all-trans-retinoic acid [PMID 16140955, 33167477]; amphotericin B [PMID 28534445]; antimycin A [PMID 33512557]; bathocuproine disulfonic acid [PMID 15477007]; cannabidiol [PMID 32992648]; cisplatin [PMID 27392435]; curcumin [PMID 23452621, 31521693]; dioxygen [PMID 23452621, 32992648].
REL is affected by doxorubicin [PMID 15870702, 16404146, 29803840]; fluvastatin [PMID 9081680]; formaldehyde [PMID 20655997]; fucoidan [PMID 16201850]; gemcitabine [PMID 20940707]; genistein [PMID 23452621]; hydrogen peroxide [PMID 31521693]; ionomycin [PMID 15477007, 25613284]; lipopolysaccharide [PMID 9081680, 9122163, 10975854, 12057914, 20423518, 22287454 and 3 more]; nickel atom [PMID 22287454]; nickel sulfate [PMID 16780908]; o-anisidine [PMID 28089782]; oxybenzone [PMID 36581016]; ozone [PMID 32992648]; perfluorooctane-1-sulfonic acid [PMID 27153767]; pesticide [PMID 28396702]; phenethyl isothiocyanate [PMID 20423518, 23724058]; phorbol 13-acetate 12-myristate [PMID 9122163, 15477007, 16376386, 25613284]; piperine [PMID 15531295]; protein kinase inhibitor [PMID 21173233]; pyrrolidine dithiocarbamate [PMID 15477007]; ritonavir [PMID 16174765]; scoparone [PMID 16376386]; sulforaphane [PMID 20940707]; tert-butyl hydroperoxide [PMID 12419474].
REL is affected by torcetrapib [PMID 23228038]; valproic acid [PMID 19101580, 28001369]; wortmannin [PMID 23114885].
REL is in a complex with F3; ICAM1; NFKB1 [PMID 14743216, 15782119]; RELA [PMID 9135156, 14681455, 14743216, 15782119, 17072323, 30205516].